A tailoring enzyme of natural product biosynthesis.

Cofactors: FAD
Flavin-dependent halogenase with phenolic substrate

Reaction 1: halogenation
  c1cc[nH]c1 => Brc1[nH]c(Br)c(Br)c1Br
  reaction SMARTS: [#6:1]1:[#6:5]:[#6:4]:[#6:3]:[#7:2]:1>>[Br]-[#6:1]1:[#6:5](-[Br]):[#6:4](-[Br]):[#6:3](-[Br]):[nH:2]:1
  evidence: In vitro assay; doi:10.1073/pnas.1519695113
Reaction 2: halogenation
  CC(C)(COP(=O)([O-])OP(=O)([O-])OCC1OC(n2cnc3c(N)ncnc32)C(O)C1OP(=O)([O-])[O-])C(O)C(=O)NCCC(=O)NCCSC(=O)c1ccc[nH]1 => Brc1[nH]c(Br)c(Br)c1Br
  reaction SMARTS: [#6]-[#6](-[#6])(-[#6]-[#8]-[#15](=[#8])(-[#8-])-[#8]-[#15](=[#8])(-[#8-])-[#8]-[#6]-[#6]1-[#6](-[#6](-[#6](-[#8]-1)-[#7]1:[#6]:[#7]:[#6]2:[#6](:[#7]:[#6]:[#7]:[#6]:1:2)-[#7])-[#8])-[#8]-[#15](=[#8])(-[#8-])-[#8-])-[#6](-[#6](=[#8])-[#7]-[#6]-[#6]-[#6](=[#8])-[#7]-[#6]-[#6]-[#16]-[#6](=[#8])-[#6]1:[#6]:[#6]:[#6]:[#7H]:1)-[#8]>>[#6]1(:[#6](:[#7H]:[#6](:[#6]:1-[#35])-[#35])-[#35])-[#35]
  evidence: In vitro assay; doi:10.1073/pnas.1519695113

References: doi:10.1038/nchembio.1564

The enzyme is Bmp2, Flavin-dependent halogenase (MITE MITE0000071; uniprot UPI0003C95F91, genpept AHA34035.1).